MNXR106884: Delta1 piperideine 2 carboxylate reductase

Reaction: L-proline (MNXM114) + NADP(+) (MNXM5) = H(+) (MNXM1) + NADPH (MNXM738702) + 1-pyrroline-2-carboxylate (MNXM957)
Mass and charge balanced.
Compounds:
- L-proline (MNXM114; chebi:60039), C5H9NO2, charge 0, SMILES O=C([O-])[C@@H]1CCC[NH2+]1
- NADP(+) (MNXM5; chebi:58349), C21H25N7O17P3, charge -3, SMILES NC(=O)C1=CC=C[N+]([C@@H]2O[C@H](COP(=O)([O-])OP(=O)([O-])OC[C@H]3O[C@@H](N4C=NC5=C4N=CN=C5N)[C@H](OP(=O)([O-])[O-])[C@@H]3O)[C@@H](O)[C@H]2O)=C1
- H(+) (MNXM1; mnx:PROTON), H, charge 1, SMILES [H+]
- NADPH (MNXM738702; chebi:57783), C21H26N7O17P3, charge -4, SMILES NC(=O)C1=CN([C@@H]2O[C@H](COP(=O)([O-])OP(=O)([O-])OC[C@H]3O[C@@H](N4C=NC5=C4N=CN=C5N)[C@H](OP(=O)([O-])[O-])[C@@H]3O)[C@@H](O)[C@H]2O)C=CC1
- 1-pyrroline-2-carboxylate (MNXM957; chebi:39785), C5H7NO2, charge 0, SMILES O=C([O-])C1=[NH+]CCC1
EC numbers: 1.5.1.1 (1-piperideine-2-carboxylate/1-pyrroline-2-carboxylate reductase [NAD(P)H]); 1.5.1.21 (1-piperideine-2-carboxylate/1-pyrroline-2-carboxylate reductase (NADPH)); 1.5.1.49 (1-pyrroline-2-carboxylate reductase [NAD(P)H])

The same reaction in each source database:
- BiGG 1P2CBXLR (Delta1 piperideine 2 carboxylate reductase): Nicotinamide adenine dinucleotide phosphate + L-Proline = 2 H+ + Nicotinamide adenine dinucleotide phosphate - reduced + 1-Pyrroline-2-carboxylate
- KEGG R01249 (L-proline:NADP+ 2-oxidoreductase): L-Proline + NADP+ <=> 1-Pyrroline-2-carboxylate + NADPH + H+
- MetaCyc RXN-16268: L-proline + NADP+ <= 1-pyrroline-2-carboxylate + NADPH + 2 H+
- Rhea 20317: L-proline + NADP(+) = 1-pyrroline-2-carboxylate + NADPH + H(+)
- SABIO-RK 1469: L-Proline + NADP+ = H+ + NADPH + 1-Pyrroline-2-carboxylate
- ModelSEED rxn00930 (L-proline:NADP+ 2-oxidoreductase; R01249): NADP + L-Proline = NADPH + H+ + 1-Pyrroline-2-carboxylate
- ModelSEED rxn37012 (pyrroline-2-carboxylate reductase; L-proline:NAD(P)+ 2-oxidoreductase; PYRROLINE-2-CARBOXYLATE-REDUCTASE-RXN.c.metaexp.NADP_NADPH; delta1-pyrroline-2-carboxylate reductase): NADP + L-Proline = NADPH + H+ + 1-pyrroline 2-carboxylate
